Organism: Drosophila melanogaster

Ligands in cell-cell communication lists:
1. bnl: listed by FlyPhoneDB, FlyPhoneDB2; FGFR signaling pathway; high rank; annotation
2. dally (Division abnormally delayed protein): listed by FlyPhoneDB, FlyPhoneDB2; FGFR signaling pathway; high rank; annotation
3. pyr: listed by FlyPhoneDB, FlyPhoneDB2; FGFR signaling pathway; high rank; annotation
4. ths: listed by FlyPhoneDB, FlyPhoneDB2; FGFR signaling pathway; high rank; annotation
5. BthD (Selenoprotein BthD): listed by FlyPhoneDB2; other; low rank; prediction
6. CG4267: listed by FlyPhoneDB2; other; low rank; prediction
7. Sema5c (Semaphorin 5c): listed by FlyPhoneDB2; other; moderate rank; prediction
8. Sems (Seminase): listed by FlyPhoneDB2; other; moderate rank; prediction
9. Timp (Tissue inhibitor of metalloproteinase): listed by FlyPhoneDB2; other; moderate rank; prediction
10. lbk: listed by FlyPhoneDB2; other; moderate rank; prediction

Receptor: btl
Protein name: Fibroblast growth factor receptor homolog 2